# Autoinducer 2 import ATP-binding protein LsrA (lsrA, b1513, UniProt P77257)

Organism: Escherichia coli K-12 MG1655
EC: 7.6.2.13
General function: ATPase activity, coupled to transmembrane movement of substances
Specific function: Part of the ABC transporter complex LsrABCD involved in autoinducer 2 (AI-2) import. Responsible for energy coupling to the transport system (Probable). This protein is essential for aerobic growth.

## Reactions
(2R,4S)-2-methyl-2,3,3,4-tetrahydroxytetrahydrofuran + Phosphoribosyl-ATP + Water + (2R,4S)-2-Methyl-2,3,3,4-tetrahydroxytetrahydrofuran => (2R,4S)-2-methyl-2,3,3,4-tetrahydroxytetrahydrofuran + Adenosine diphosphate + Hydrogen ion + Pyrophosphate + ADP

## Metabolites
(2R,4S)-2-Methyl-2,3,3,4-tetrahydroxytetrahydrofuran; ADP; Hydrogen ion; Phosphoribosyl-ATP; Water

## Gene Ontology
Function: ATP binding; ATPase activity, coupled to transmembrane movement of substances; integral component of membrane; plasma membrane